A schematic of the carotenoid biosynthetic pathway in plants
A kiwifruit (Actinidia deliciosa) R2R3‐MYB transcription factor modulates chlorophyll and carotenoid accumulation. Charles Ampomah‐Dwamena, et al. New Phytol. 2019 Jan;221(1):309-325. PMC6585760, Figure 1

A schematic of the carotenoid biosynthetic pathway in plants. Enzymes involved in the various conversion steps are indicated with arrows. GGPPS, geranylgeranyl pyrophosphatase; PSY, phytoene synthase; PDS, phytoene desaturase; ZISO, zeta‐carotene isomerase; ZDS, zeta‐carotene desaturase; CRTISO, carotenoid isomerase; LCY‐β, lycopene beta‐cyclase; LCY‐ɛ, lycopene epsilon‐cyclase; BCH, beta‐carotene hydroxylase; CYP97A, cytochrome P450 beta‐ring carotenoid hydroxylase; CYP97C, cytochrome P450 epsilon‐ring carotenoid hydroxylase; ZEP, zeaxanthin epoxidase; VDE, violaxanthin de‐epoxidase.

Text mining of the figure suggests these Homo sapiens genes: SLC26A4
